Type: synthetic organic

Targets:
1. mitogen-activated protein kinase 11 [MAPK11] (inhibitor, inhibition; pIC50 6.7; human; PMID 18183025)
2. mitogen-activated protein kinase 14 [MAPK14] (inhibitor, inhibition; pIC50 8.0; human; PMID 18183025)

Ligand: neflamapimod